L-lysine biosynthesis via DAP pathway in Bacillus thuringiensis subsp. konkukian (strain 97-27)

Class: Amino-acid biosynthesis

Sub-pathway: (S)-tetrahydrodipicolinate from L-aspartate
Step 4 of 4: 4-hydroxy-tetrahydrodipicolinate reductase, gene dapB (BT9727_1414), UniProt Q6HL23, EC 1.17.1.8
  (S)-2,3,4,5-tetrahydrodipicolinate + NAD(+) + H2O = (2S,4S)-4-hydroxy-2,3,4,5-tetrahydrodipicolinate + NADH + H(+) [RHEA:35323]
  (S)-2,3,4,5-tetrahydrodipicolinate + NADP(+) + H2O = (2S,4S)-4-hydroxy-2,3,4,5-tetrahydrodipicolinate + NADPH + H(+) [RHEA:35331]
  Location: Cytoplasm
  Function: Catalyzes the conversion of 4-hydroxy-tetrahydrodipicolinate (HTPA) to tetrahydrodipicolinate.
  Evidence for the pathway: by sequence model

Sub-pathway: LL-2,6-diaminopimelate from (S)-tetrahydrodipicolinate (acetylase route)
Step 1 of 3: 2,3,4,5-tetrahydropyridine-2,6-dicarboxylate N-acetyltransferase, gene dapH (BT9727_3723), UniProt Q6HEI4, EC 2.3.1.89
  (S)-2,3,4,5-tetrahydrodipicolinate + acetyl-CoA + H2O = L-2-acetamido-6-oxoheptanedioate + CoA [RHEA:13085]
  Function: Catalyzes the transfer of an acetyl group from acetyl-CoA to tetrahydrodipicolinate.
  Evidence for the pathway: by sequence model
Step 3 of 3: N-acetyldiaminopimelate deacetylase, gene BT9727_3722, UniProt Q6HEI5, EC 3.5.1.47
  N-acetyl-(2S,6S)-2,6-diaminopimelate + H2O = (2S,6S)-2,6-diaminopimelate + acetate [RHEA:20405]
  Evidence for the pathway: by sequence model

Sub-pathway: DL-2,6-diaminopimelate from LL-2,6-diaminopimelate
Step 1 of 1: Diaminopimelate epimerase, gene dapF (BT9727_4647), UniProt Q6HBW8, EC 5.1.1.7
  (2S,6S)-2,6-diaminopimelate = meso-2,6-diaminopimelate [RHEA:15393]
  Location: Cytoplasm
  Function: Catalyzes the stereoinversion of LL-2,6-diaminopimelate (L,L-DAP) to meso-diaminopimelate (meso-DAP), a precursor of L-lysine and an essential component of the bacterial peptidoglycan.
  Evidence for the pathway: by sequence model
